Errfi1 mouse PMID:28053990
GO-CAM causal activity model. Organism: Mus musculus.
Gene products: Errfi1

Activities:
1. activity of Errfi1 [PMID 28053990]
   occurs in: liver [PMID 28053990]
   is causally upstream of or within response to insulin [PMID 28053990]

2. activity of Errfi1 [PMID 28053990]
   occurs in: liver [PMID 28053990]
   is causally upstream of or within cholesterol metabolic process [PMID 28053990]

3. activity of Errfi1 [PMID 28053990]
   occurs in: liver [PMID 28053990]
   is causally upstream of or within glucose metabolic process [PMID 28053990]

4. activity of Errfi1 [PMID 28053990]
   occurs in: liver [PMID 28053990]
   is causally upstream of or within fat pad development [PMID 28053990]

5. activity of Errfi1 [PMID 28053990]
   occurs in: liver [PMID 28053990]
   is causally upstream of or within lipid metabolic process [PMID 28053990]

6. activity of Errfi1 [PMID 28053990]
   is causally upstream of or within liver development [PMID 28053990]